Compound: GD1b
KEGG compound C06141
Also called: Gal-beta1->3GalNAc-beta1->4(Neu5Ac-alpha2->8Neu5Ac-alpha2->3)Gal-beta1->4Glc-beta1->1'Cer; Gal-beta1->3GalNAc-beta1->4(Neu5Ac-alpha2->8Neu5Ac-alpha2->3)LacCer

[Properties]
- Formula: C67H113N4O39R

[Reactions]
- CMP-N-acetylneuraminate + D-Galactosyl-N-acetyl-D-galactosaminyl-(N-acetylneuraminyl)-D-galactosyl-D-glucosylceramide <=> CMP + GD1b (R04649, EC 2.4.3.8)
- UDP-alpha-D-galactose + GD2 <=> UDP + GD1b (R05110, EC 2.4.1.62)
- CMP-N-acetylneuraminate + GD1b <=> CMP + GT1b (R05116, EC 2.4.3.2)
- GT1b + H2O <=> GD1b + N-Acetylneuraminate (R05117, EC 3.2.1.18)

[Pathways]
- IgSF CAM signaling (map04517)

[Networks]
- IgSF CAM signaling (nt06546)

[Comment]
- Generic compound in reaction hierarchy
- Same as: G00115

[Cross-references]
- PubChem: 8397
- ChEBI: 28175
